EC 2.1.1.163: demethylmenaquinone methyltransferase (BRENDA)
Reaction: a demethylmenaquinol + S-adenosyl-L-methionine = a menaquinol + S-adenosyl-L-homocysteine
Class: Transferases > Transferring one-carbon groups > Methyltransferases
Synonyms: 2-heptaprenyl-1,4-naphthoquinone methyltransferase, DMK methyltransferase, Dmkt1, DmtH protein, menaquinone biosynthesis methyltransferase, UbiE
BRENDA pathways: vitamin K metabolism
MetaCyc pathways: menaquinol-10 biosynthesis; menaquinol-11 biosynthesis; menaquinol-12 biosynthesis; menaquinol-13 biosynthesis; menaquinol-4 biosynthesis I; menaquinol-6 biosynthesis; menaquinol-7 biosynthesis; menaquinol-8 biosynthesis; menaquinol-9 biosynthesis

Protein in Escherichia coli: gene ubiE [Wissenbach 1992]; studied in [Tyson 1997]; ubiE (P0A887) [Lee 1997]
Natural substrates and products in Escherichia coli: 2-octaprenyl-1,4-naphthoquinone + S-adenosyl-L-methionine -> 2-octaprenyl-3-methyl-1,4-naphthoquinone + S-adenosyl-L-homocysteine (product: i.e. menaquinone) [Wissenbach 1992]; 2-octaprenyl-6-methoxy-1,4-benzoquinone + S-adenosyl-L-methionine -> 2-octaprenyl-3-methyl-6-methoxy-1,4-benzoquinone + S-adenosyl-L-homocysteine [Wissenbach 1992]
Substrates and products in Escherichia coli: 6-methoxy-2-octaprenyl-1,4-benzoquinol + S-adenosyl-L-methionine -> 6-methoxy-3-methyl-2-octaprenyl-1,4-benzoquinol + S-adenosyl-L-homocysteine [Lee 1997]; demethylmenaquinol + S-adenosyl-L-methionine -> menaquinol + S-adenosyl-L-homocysteine [Lee 1997]
Cofactors in Escherichia coli: S-adenosyl-L-methionine [Wissenbach 1992]
Function in Escherichia coli: malfunction (in the uniE-lacking mutant strain AN70, a lack of ubiquinone occurs due to the missing methylation reaction. The mutant also contains only demethylmenaquinone, no menaquinone. Mutant respiration of DMSO is increased, while the respiration of fumarate is reduced compared to the wild-type enzyme) [Wissenbach 1992]; metabolism (the enzyme catalyzes a step in the menaquinone pathway as well as the methylation step in ubiquinone pathway, overview. Menaquinne activates the respiration of fumarate, trimethylamine N-oxide, nitrate, and DMSO) [Wissenbach 1992]; physiological function (mutant ubiE lacks ubiquinone due to defect in a specific methylation step of ubiquinone synthesis. Synthesis of menaquinone from demethylmenaquinone depends on the same gene ubiE. Mutant contains only demethylmenaquinone, but not menaquinone. Strain is able to grow with fumarate, trimethylamine N-oxide and dimethylsulfoxide, but not with nitrate as electron acceptor. Anaerobic respiration with fumarate and trimethylamine are catalyzed at 69% and 74% of wild-type rates, respectively. Dimethylsulfoxide respiration is reduced to 38% of wild-type, and nitrate respiration is below 8%) [Wissenbach 1992]; physiological function (mutant defective in the demthylmenaquinone methyltransferase activity expresses the same formate-dependent nitrite reduction activity as the parental strain. Either menaquinone or ubiquinone, but not demethylmenaquinone, can transfer electrons to a third cytochrome-c-dependent electron transfer chain, the periplasmic nitrate reductase) [Tyson 1997]; physiological function (strains containing either a disruption or point mutation G142D in ubiE accumulate 2-octaprenyl-6-methoxy-1,4-benzoquinone and demethylmenaquinone as predominant intermediates. Disruption mutants show defects in growth on succinate. The UbiE polypeptide is required for the C methylation reactions in both ubiquinone and menaquinone biosynthesis) [Lee 1997]
Variants in Escherichia coli: mutant ubiE lacks ubiquinone due to defect in a specific methylation step of ubiquinone synthesis. Synthesis of menaquinone from demethylmenaquinone depends on the same gene ubiE. Mutant contains only demethylmenaquinone, but not menaquinone. Strain is able to grow with fumarate, trimethylamine N-oxide and dimethylsulfoxide, but not with nitrate as electron acceptor. Anaerobic respiration with fumarate and trimethylamine are catalyzed at 69% and 74% of wild-type rates, respectively. Dimethylsulfoxide respiration is reduced to 38% of wild-type, and nitrate respiration is below 8% [Wissenbach 1992]; mutant defective in the demthylmenaquinone methyltransferase activity expresses the same formate-dependent nitrite reduction activity as the parental strain [Tyson 1997]; G142D (mutant accumulates 2-octaprenyl-6-methoxy-1,4-benzoquinone and demethylmenaquinone as predominant intermediates) [Lee 1997]
Names used in Escherichia coli: UbiE [Lee 1997]

Protein in Geobacillus stearothermophilus: menG (O86169) (menG (O86169): gene heps-2) [Koike-Takeshita 1997]
Substrates and products in Geobacillus stearothermophilus: 2-heptaprenyl-6-methoxy-1,4-benzoquinone + S-adenosyl-L-methionine -> 2-heptaprenyl-6-methoxy-3-methyl-1,4-benzoquinone + S-adenosyl-L-homocysteine [Koike-Takeshita 1997]
Cofactors in Geobacillus stearothermophilus: S-adenosyl-L-methionine (dependent on) [Koike-Takeshita 1997]
Metals and ions in Geobacillus stearothermophilus: Mg2+ (required) [Koike-Takeshita 1997]
Function in Geobacillus stearothermophilus: evolution (ORF-1, ORF-2, and ORF-3 genes, designated heps-1, menG, and heps-2, respectively, form another cluster involved in menaquinone biosynthesis in addition to the cluster of menB, menC, menD, and menE already identified in the Bacillus subtilis and Escherichia coli chromosomes) [Koike-Takeshita 1997]; metabolism (the demethylmenaquinone methyltransferase or 2-heptaprenyl-1,4-naphthoquinone synthase participates in the terminal step of the menaquinone biosynthesis) [Koike-Takeshita 1997]
Variants in Geobacillus stearothermophilus: expression in Escherichia coli complements mutation AN70 deficient of a specific methyltransferase in the ubiquinone biosynthetic pathway [Koike-Takeshita 1997]
pH optimum in Geobacillus stearothermophilus: 8 (assay at) [Koike-Takeshita 1997]
Temperature optimum in Geobacillus stearothermophilus: 37 °C (assay at) [Koike-Takeshita 1997]
Cloning in Geobacillus stearothermophilus: expression in Escherichia coli [Koike-Takeshita 1997]; gene heps-2, DNA and amino acid sequence determination and analysis, overexpression in Escherichia coli strain JM109 [Koike-Takeshita 1997]
Names used in Geobacillus stearothermophilus: 2-heptaprenyl-1,4-naphthoquinone methyltransferase [Koike-Takeshita 1997]; menaquinone biosynthesis methyltransferase [Koike-Takeshita 1997]

Protein in Mesorhizobium huakuii: gene dmtH, isolated from a transposon-inserted mutant library [Xie 2011]
Function in Mesorhizobium huakuii: metabolism (demethylmenaquinone methyltransferase catalyzes the terminal step of menaquinone biosynthesis, overview. MK-7 and UQ-10 are accumulated in 7653R in microaerobic respiration in strain 7653R) [Xie 2011]; physiological function (the dmtH gene is essential for bacteroid development and symbiotic nitrogen fixation ability. Menaquinone MK-7 is used as an electron carrier instead of ubiquinone in Mesorhizobium huakuii 7653R bacteroids. Menaquinone is synthesized only in bacteroids of wild type 7653R and not produced in free-living cells, the bacteroids use menaquinone as the specific electron carrier under symbiosis conditions to accommodate metabolic changes during development and nitrogen fixation) [Xie 2011]
Variants in Mesorhizobium huakuii: construction of dmtH null mutant strain HK116, symbiotic phenoytpe, HK116 forms small abnormal white nodules with a host plant, but lacks nitrogen-fixing ability. Nitrogenase activity of the nodules induced by HK116 is undetectable, and the number of nodules remarkably decreases compared to wild type 7653R [Xie 2011]
Cloning in Mesorhizobium huakuii: gene dmtH, cloned from a transposon-inserted mutant library, DNA and mino acid sequence determination and analysis. Real-time quantitative PCR shows that dmtH is a bacteroid-specific gene with highest expression at 25 days after inoculation of strain 7653R [Xie 2011]
Names used in Mesorhizobium huakuii: DMK methyltransferase [Xie 2011]; DmtH protein [Xie 2011]

Protein in Oryza sativa: studied in [Lee 2004]
Expression in Oryza sativa: up-regulated (gene expression is inducible by low temperatures, but not by high salt or dought. A T-DNA-tagged DMKT1 gene co-seggregates with the cold-inducible gus gene) [Lee 2004]
Source tissue in Oryza sativa: stem (the transcript level increases after 3 h of low-temperature exposure, reaching a maximum at 12 h) [Lee 2004]
Names used in Oryza sativa: Dmkt1 [Lee 2004]

Protein in Mycolicibacterium smegmatis: menG (A0QRH1) [Puffal 2018]
Function in Mycolicibacterium smegmatis: physiological function (expression of MenG is essential. A gradual and partial depletion of MenG over consecutive subcultures results in progressive slowing of growth. Upon MenG depletion, there is a significant accumulation of MenG substrate, demethylmenaquinone, while the cellular level of menaquinone is unaffected. The growth retardation coincides with a lower oxygen consumption rate and ATP accumulation) [Puffal 2018]
Localisation in Mycolicibacterium smegmatis: membrane (intracellular membrane domain) [Puffal 2018]
Names used in Mycolicibacterium smegmatis: menG [Puffal 2018]

Protein in Escherichia coli AN387: gene ubiE [Wissenbach 1992]
Natural substrates and products in Escherichia coli AN387: 2-octaprenyl-1,4-naphthoquinone + S-adenosyl-L-methionine -> 2-octaprenyl-3-methyl-1,4-naphthoquinone + S-adenosyl-L-homocysteine (product: i.e. menaquinone) [Wissenbach 1992]; 2-octaprenyl-6-methoxy-1,4-benzoquinone + S-adenosyl-L-methionine -> 2-octaprenyl-3-methyl-6-methoxy-1,4-benzoquinone + S-adenosyl-L-homocysteine [Wissenbach 1992]

Protein in Mesorhizobium huakuii 7653R: gene dmtH, isolated from a transposon-inserted mutant library [Xie 2011]

Protein in no activity in Rhizobium sp.: studied in [Xie 2011]

Protein in Mycolicibacterium smegmatis ATCC 700084: menG (A0QRH1) [Puffal 2018]

References:
[Wissenbach 1992] Wissenbach, U.; Ternes, D.; Unden, G. An Escherichia coli mutant containing only demethylmenaquinone, but not menaquinone: effects on fumarate, dimethylsulfoxide, trimethylamine N-oxide and nitrate respiration (1992), Arch. Microbiol., 158, 68-73.
[Tyson 1997] Tyson, K.; Metheringham, R.; Griffiths, L.; Cole, J. Characterisation of Escherichia coli K-12 mutants defective in formate-dependent nitrite reduction: essential roles for hemN and the menFDBCE operon (1997), Arch. Microbiol., 168, 403-411.
[Lee 1997] Lee, P.T.; Hsu, A.Y.; Ha, H.T.; Clarke, C.F. A C-methyltransferase involved in both ubiquinone and menaquinone biosynthesis: isolation and identification of the Escherichia coli ubiE gene (1997), J. Bacteriol., 179, 1748-1754.
[Koike-Takeshita 1997] Koike-Takeshita, A.; Koyama, T.; Ogura, K. Identification of a novel gene cluster participating in menaquinone (vitamin K2) biosynthesis. Cloning and sequence determination of the 2-heptaprenyl-1,4-naphthoquinone methyltransferase gene of Bacillus stearothermophilus (1997), J. Biol. Chem., 272, 12380-12383.
[Lee 2004] Lee, S.; Kim, J.; Kim, S.; Kim, S.; Lee, K.; Han, S.; Choi, H.; Jeong, D.; An, G.; Kim, S. Trapping and characterization of cold-responsive genes from T-DNA tagging lines in rice (2004), Plant Sci., 166, 69-79.
[Xie 2011] Xie, F.; Cheng, G.; Xu, H.; Wang, Z.; Lei, L.; Li, Y. Identification of a novel gene for biosynthesis of a bacteroid-specific electron carrier menaquinone (2011), PLoS ONE, 6, e28995.
[Puffal 2018] Puffal, J.; Mayfield, J.A.; Moody, D.B.; Morita, Y.S. Demethylmenaquinone methyl transferase is a membrane domain-associated protein essential for menaquinone homeostasis in Mycobacterium smegmatis (2018), Front. Microbiol., 9, 3145 .